iIS312_Epimastigote: *Pentose Phosphate Pathway
Organism: Trypanosoma cruzi Dm28c
1 reaction and 1 gene.

1. Deoxyribokinase (DRBK), EC 2.7.1.15
   ATP C10H12N5O13P3 + Deoxyribose <-> 2-Deoxy-D-ribose 5-phosphate + ADP C10H12N5O10P2 + H+  (cytosol)
   Genes: TCDM_01953